MNXR134820: FACOAL170(ISO)

Reaction: diphosphate + fa11coa + AMP = ATP + CoA + fa11
Not balanced or not checked.
EC numbers: 6.2.1.3 (long-chain-fatty-acid--CoA ligase)

The same reaction in each source database:
- ModelSEED rxn05252 (FACOAL170(ISO); fatty-acid--CoA ligase (Iso-C17:0)): ATP + CoA + fa11 = PPi + AMP + fa11coa
